Type: small molecule
Organism: Homo sapiens

Curated causal relations that act on it:
PFKFB3 (6-phosphofructo-2-kinase/fructose-2,6-bisphosphatase 3) up-regulates the quantity of [this small molecule] by chemical modification.
  Evidence (PMID 9404080; Homo sapiens): A full-length cDNA, which encodes a human placental fructose-6-phosphate,2-kinase/ fructose-2,6-bisphosphatase, was constructed and expressed in Escherichia coli. [...]The expressed enzyme was bifunctional with Vmax values of 142 and 0.2 milliunits/mg for the kinase and phosphatase activities, respectively.

PFKFB4 (6-phosphofructo-2-kinase/fructose-2,6-bisphosphatase 4) up-regulates the quantity of [this small molecule] by chemical modification.
  Evidence (PMID 15170386; Homo sapiens): Fru-2,6-P2 (fructose 2,6-bisphosphate) is a signal molecule that controls glycolysis. Since its discovery more than 20 years ago, inroads have been made towards the understanding of the structure– function relationships in PFK-2 (6-phosphofructo-2-kinase)/ FBPase-2 (fructose-2,6-bisphosphatase), the homodimeric bifunctional enzyme that catalyses the synthesis and degradation of Fru-2,6-P2

β-D-fructose 6-phosphate (small molecule) up-regulates the quantity of [this small molecule] as its precursor.
  Evidence (PMID 15170386; Homo sapiens): Fru-2,6-P2 (fructose 2,6-bisphosphate) is a signal molecule that controls glycolysis. Since its discovery more than 20 years ago, inroads have been made towards the understanding of the structure– function relationships in PFK-2 (6-phosphofructo-2-kinase)/ FBPase-2 (fructose-2,6-bisphosphatase), the homodimeric bifunctional enzyme that catalyses the synthesis and degradation of Fru-2,6-P2
  Evidence (PMID 9404080; Homo sapiens): A full-length cDNA, which encodes a human placental fructose-6-phosphate,2-kinase/ fructose-2,6-bisphosphatase, was constructed and expressed in Escherichia coli. [...]The expressed enzyme was bifunctional with Vmax values of 142 and 0.2 milliunits/mg for the kinase and phosphatase activities, respectively.

PFKFB4 (6-phosphofructo-2-kinase/fructose-2,6-bisphosphatase 4) down-regulates the quantity of [this small molecule] by chemical modification.
  Evidence (PMID 30553771; in vitro): PFKFB3 has the highest kinase activity to shunt glucose toward glycolysis, whereas PFKFB4 has more FBPase-2 activity, redirecting glucose toward the pentose phosphate pathway, providing reducing power for lipid biosynthesis and scavenging reactive oxygen species

Regulated entity: beta-D-fructofuranose 2,6-bisphosphate
Identifier: CHEBI:28602